TRNA-queuosine biosynthesis in Streptococcus equi subsp. equi (strain 4047)

Class: tRNA modification

Member: Queuine tRNA-ribosyltransferase, gene tgt (SEQ_0259), UniProt C0MAH5, EC 2.4.2.29
  7-aminomethyl-7-carbaguanine + guanosine(34) in tRNA = 7-aminomethyl-7-carbaguanosine(34) in tRNA + guanine [RHEA:24104]
  Cofactors: Zn(2+)
  Function: Catalyzes the base-exchange of a guanine (G) residue with the queuine precursor 7-aminomethyl-7-deazaguanine (PreQ1) at position 34 (anticodon wobble position) in tRNAs with GU(N) anticodons (tRNA-Asp, -Asn, -His and -Tyr). Catalysis occurs through a double-displacement mechanism. The nucleophile active site attacks the C1' of nucleotide 34 to detach the guanine base from the RNA, forming a covalent enzyme-RNA intermediate. The proton acceptor active site deprotonates the incoming PreQ1, allowing a nucleophilic attack on the C1' of the ribose to form the product. After dissociation, two additional enzymatic reactions on the tRNA convert PreQ1 to queuine (Q), resulting in the hypermodified nucleoside queuosine (7-(((4,5-cis-dihydroxy-2-cyclopenten-1-yl)amino)methyl)-7-deazaguanosine).
  Evidence for the pathway: by sequence model
